NEDD1: pathway-derived functional interactions
Reactome functional interaction network. Organism: Homo sapiens.

NEDD1 acts on [catalysis] RAB8A.
NEDD1 is acted on by [activation] SEPTIN2.
NEDD1 is acted on by [catalysis, same complex, shared input] PLK1.
NEDD1 is functionally linked, without direction, to [same complex, shared input] ACTR1A, AHI1, AJUBA, AKAP9, ALMS1, B9D1, B9D2, BORA, C2CD3, CC2D2A, CCP110, CDK1, CDK5RAP2, CEP131, CEP135, CEP152, CEP164, CEP192, CEP250, CEP290, CEP41, CEP43, CEP57, CEP63, CEP70, CEP72, CEP76, CEP78, CEP83, CEP89, CETN2, CKAP5, CLASP1, CNTRL, CPAP, CSNK1D, CSNK1E, DCTN1, DCTN2, DCTN3, DYNC1H1, DYNC1I2, DYNLL1, FBF1, HAUS1, HAUS2, HAUS3, HAUS4, HAUS5, HAUS6, HAUS7, HAUS8, HMMR, HSP90AA1, MAPRE1, MARK4, MKS1, MZT1, MZT2A, MZT2B, NDE1, NEK2, NINL, NME7, NPHP1, NPHP4, NUMA1, ODF2, OFD1, PAFAH1B1, PCM1, PCNT, PLK4, PPP2R1A, PRKACA, PRKAR2B, RAB11A, RAB3IP, RPGRIP1L, SCLT1, SDCCAG8, SFI1, SSNA1, TCTN1, TCTN2, TCTN3, TMEM216, TMEM67, TPX2, TTBK2, TUBA1A, TUBA4A, TUBB, TUBB4A, TUBB4B, TUBG1, TUBG2, TUBGCP2, TUBGCP3, TUBGCP4, TUBGCP5, TUBGCP6, YWHAE, YWHAG.
NEDD1 is functionally linked, without direction, to [same complex] AURKA, CEP162, CEP97, IQCB1, KIF24.